OR4A16 (olfactory receptor, family 4, subfamily A, member 16)
Signalling relations curated in SPIKE. Organism: Homo sapiens.

Member of: Olfactory receptors-F4 (family)